A biochemical reaction

[Equation]
O-Ureido-D-serine + ATP + H2O <=> Cycloserine + CO2 + Ammonia + ADP + Orthophosphate

[Compounds]
H2O (C00001, H2O)
ATP (C00002, C10H16N5O13P3)
ADP (C00008, C10H15N5O10P2)
Orthophosphate (C00009, H3PO4)
CO2 (C00011, CO2)
Ammonia (C00014, NH3)
Cycloserine (C08057, C3H6N2O2)
O-Ureido-D-serine (C20651, C4H9N3O4)

[Substrate-product pairs]
ATP / ADP (RC00002)
Cycloserine / O-Ureido-D-serine (RC03170)

[Pathways]
Biosynthesis of various antibiotics (map00998)
Metabolic pathways (map01100)
Biosynthesis of secondary metabolites (map01110)

[Modules]
Cycloserine biosynthesis, arginine/serine => cycloserine (M00785)

This reaction is O-ureido-D-serine cyclo-ligase (D-cycloserine-forming).
KEGG reaction R10470

[Enzymes]
O-ureido-D-serine cyclo-ligase (EC 6.3.3.5)

[Orthologs]
O-ureido-D-serine cyclo-ligase (dcsG, K19727)

[Cross-references]
RHEA: 36714
